MNXR133989: reaction in the MetaNetX namespace

Reaction: succinyl-CoA (MNXM1104774) + D-serine (MNXM694) = N-Succinyl-D-serine (MNXM164971) + CoA (MNXM727276)
Not balanced or not checked.
Compounds:
- succinyl-CoA (MNXM1104774; chebi:57292), C25H35N7O19P3S, charge -5, SMILES CC(C)(COP(=O)([O-])OP(=O)([O-])OC[C@H]1O[C@@H](N2C=NC3=C2N=CN=C3N)[C@H](O)[C@@H]1OP(=O)([O-])[O-])[C@@H](O)C(=O)NCCC(=O)NCCSC(=O)CCC(=O)[O-]
- D-serine (MNXM694; chebi:35247), C3H7NO3, charge 0, SMILES [NH3+][C@H](CO)C(=O)[O-]
- N-Succinyl-D-serine (MNXM164971; sabiorkM:24558)
- CoA (MNXM727276; chebi:57287), C21H32N7O16P3S, charge -4, SMILES CC(C)(COP(=O)([O-])OP(=O)([O-])OC[C@H]1O[C@@H](N2C=NC3=C2N=CN=C3N)[C@H](O)[C@@H]1OP(=O)([O-])[O-])[C@@H](O)C(=O)NCCC(=O)NCCS
EC numbers: 2.3.1

The same reaction in each source database:
- SABIO-RK 9777: Succinyl-CoA + D-Serine = Coenzyme A + N-Succinyl-D-serine
